4-Fluoroisobutyryl fentanyl
KEGG compound C22768
Also called: N-(4-Fluorophenyl)-2-methyl-N-[1-(2-phenylethyl)piperidin-4-yl]propanamide; N-(4-Fluorophenyl)-2-methyl-N-(1-phenylethylpiperidin-4-yl)propanamide; 4-FIBF

Properties
Formula: C23H29FN2O
Exact mass: 368.2264
Mol weight: 368.49

Classification
Narcotics and psychotropics in Japan [br08308.html] > Narcotics by Cabinet Order Article 1 (163 substances)

Cross-references
CAS: 244195-32-2
PubChem: 497620123
ChEBI: 233683
